# dipeptidyl-peptidase 9
KEGG ortholog K08656
Symbol: DPP9
EC: 3.4.14.5

Diseases:
Primary immunodeficiency disease (H01725)

Functional classification:
KEGG Orthology (KO) > Brite Hierarchies > Protein families: metabolism > Peptidases and inhibitors
Enzymes > 3. Hydrolases > 3.4  Acting on peptide bonds (peptidases) > 3.4.14  Dipeptidyl-peptidases and tripeptidyl-peptidases > 3.4.14.5  dipeptidyl-peptidase IV
Peptidases and inhibitors > Serine peptidases > Family S9: prolyl oligopeptidase family

Genes in model organisms:
Homo sapiens (human): DPP9
Mus musculus (house mouse): Dpp9
Drosophila melanogaster (fruit fly): CG3744
Caenorhabditis elegans (nematode): dpf-3
Rattus norvegicus (rat): Dpp9
Danio rerio (zebrafish): dpp9

References:
Pilla E et al. A novel SUMO1-specific interacting motif in dipeptidyl peptidase 9 (DPP9) that is important for enzymatic regulation. J Biol Chem 287:44320-9 (2012) doi:10.1074/jbc.M112.397224
